Reaction: ultra-long-chain fatty acid,[reduced NADPH---hemoprotein reductase]:oxygen oxidoreductase (omega-hydroxylating)
KEGG reaction R12714

Equation
Ultra-long-chain fatty acid + [Reduced NADPH---hemoprotein reductase] + Oxygen <=> Ultra-long-chain omega-hydroxy fatty acid + [Oxidized NADPH---hemoprotein reductase] + H2O

Compounds
  H2O (C00001, H2O)
  Oxygen (C00007, O2)
  [Reduced NADPH---hemoprotein reductase] (C03024)
  [Oxidized NADPH---hemoprotein reductase] (C03161)
  Ultra-long-chain fatty acid (C22352)
  Ultra-long-chain omega-hydroxy fatty acid (C22353)

Enzymes
  ultra-long-chain fatty acid omega-hydroxylase (EC 1.14.14.177)
